# 7-Dehydrologanin tetraacetate
KEGG compound C11668

Properties:
  Formula: C25H32O14
  Exact mass: 556.1792
  Mol weight: 556.5132

Classification:
  Lipids > PR  Prenol lipids > PR01 Isoprenoids > PR0102 C10 isoprenoids (monoterpenes) > PR010207 Iridoid, 10-alkyliridoid and secoiridoid monoterpenoids
  Glycosides > O-glycosides > Iridoid glycosides

Cross-references:
  PubChem: 13833
  ChEBI: 2258
  LIPIDMAPS: LMPR0102070033
  3DMET: B04299
  NIKKAJI: J1.282.675C
